CEBPA: pathway-derived functional interactions
Reactome functional interaction network. Organism: Homo sapiens.

- CEBPA acts on [expression control, same complex, same reaction, shared input] RB1.
- CEBPA acts on [expression control, same complex, shared input] CDKN1A.
- CEBPA acts on [expression control, same reaction] SREBF2.
- CEBPA acts on [expression control] ABCB1, ACACA, ADH7, ADIPOQ, AFP, ALOX5AP, APOB, BCL2, CCL5, CCR2, CD14, CDKN1B, CEL, CFTR, CSRP1, CYBB, DEFA3, F9, FAS, FBF1, FDPS, FGA, FGFBP1, FN1, FOXA2, GADD45A, GNRHR, GPX4, GSK3B, GUCY2C, HLA-DOA, HMGB1, ICAM1, IGF1, IGF2, IL10, IL3, IL5, IL6, ITGA2, ITGA5, ITGAL, ITGAX, IVL, KAT7, LDLR, LEP, LTF, MMP11, MMP2, MSR1, MYBL1, NFYA, NFYB, NFYC, NOS2, PCK1, PCK2, PREB, SAA1, SERPINC1, SFTPD, STAR, TF, TIMP2, TK1, TOP2A, TRIM26, TSC22D3, TWF2, UBE2L3, UBP1, UHRF1.
- CEBPA acts on and is inhibited (-) by [activation, expression control, inhibition] TGFB1.
- CEBPA acts on and is inhibited (-) by [activation, inhibition, same reaction] CCNC, CDK19, CDK8, CREBBP, EP300, FAM120B, HELZ2, MED1, MED10, MED11, MED12, MED13, MED13L, MED14, MED15, MED16, MED17, MED18, MED19, MED20, MED21, MED22, MED23, MED24, MED25, MED26, MED27, MED28, MED29, MED30, MED31, MED4, MED6, MED7, MED8, MED9, NCOA1, NCOA3, PPARG, PPARGC1A, RXRA, THRAP3.
- CEBPA acts on and is inhibited (-) by [activation, inhibition] HDAC3, NCOR1, NCOR2, NFKB1, NR2F2, RELA.
- CEBPA inhibits (-) and is acted on by [activation, inhibition, same reaction] CEBPB.
- CEBPA inhibits (-) and is acted on by [activation, inhibition] AR, CARM1, E2F2, E2F3, STAT3, TFDP1.
- CEBPA is acted on by [activation, expression control, inhibition, same complex, shared input] E2F1.
- CEBPA is acted on by [activation] MAPK11, MAPK14.
- CEBPA is acted on by [expression control] USF1, USF2.
- CEBPA is functionally linked, without direction, to [activation, inhibition, same reaction] NCOA2.
- CEBPA is functionally linked, without direction, to [expression control, inhibition, same reaction] MYB.
- CEBPA is functionally linked, without direction, to [predicted, same complex, shared input] JUN.
- CEBPA is functionally linked, without direction, to [same complex, same reaction, shared input] SPI1.
- CEBPA is functionally linked, without direction, to [same complex, shared input] CDK2, CDK4, DEK, E2F4, ETS1, ETS2, FOS, SMARCA2, SP1.
- CEBPA is functionally linked, without direction, to [same reaction] ADIRF, CEBPD, CREB1, EBF1, FLI1, FOXA1, FOXA3, GATA2, HNF1A, HNF4A, KLF5, LEF1, MAPK3, PIM1, PML, RARA, RUNX1, SND1, SREBF1, TAL1, ZNF467, ZNF638.
- CEBPA is inhibited by (-) [inhibition] HOXA7.